Purine and Pyrimidine Biosynthesis in Escherichia coli O83:H1 str. NRG 857C
Subsystem of iNRG857_1313, a genome-scale metabolic model of Escherichia coli O83:H1 str. NRG 857C. It holds 26 reactions and 22 genes.

- 5-amino-1-(5-phospho-D-ribosyl)imidazole-4-carboxylate <=> 5-phosphoribosyl-5-carboxyaminoimidazole in the cytosol. Phosphoribosylaminoimidazole carboxylase (mutase rxn) (EC 5.4.99.18), encoded by NRG857_02475. Rhea 13194, 13196; KEGG R07405; MetaNetX MNXR95645.
- L-Aspartate + Carbamoyl phosphate => N-Carbamoyl-L-aspartate + H+ + Phosphate in the cytosol. Aspartate carbamoyltransferase (EC 2.1.3.2), encoded by (NRG857_21590 and pyrB [NRG857_21595]) or pyrB [NRG857_21595]. Rhea 20015, 20014; KEGG R01397; MetaNetX MNXR96080.
- (S)-Dihydroorotate + H2O <=> N-Carbamoyl-L-aspartate + H+ in the cytosol. Dihydroorotase (EC 3.5.2.3), encoded by NRG857_05120. Rhea 24296, 24298; KEGG R01993; MetaNetX MNXR97428.
- ATP + L-Glutamine + H2O + UTP => ADP + CTP + L-Glutamate + 2 H+ + Phosphate in the cytosol. CTP synthase (glutamine) (EC 6.3.4.2), encoded by pyrG [NRG857_13610]. Rhea 26427, 26429; KEGG R00573; MetaNetX MNXR96945.
- (S)-Dihydroorotate + Ubiquinone-8 => Orotate + Ubiquinol-8 in the cytosol. Dihydoorotic acid dehydrogenase (quinone8), encoded by NRG857_04290. Rhea 28689, 28688; MetaNetX MNXR97418.
- Orotidine 5'-phosphate + Diphosphate <=> Orotate + 5-Phospho-alpha-D-ribose 1-diphosphate in the cytosol. Orotate phosphoribosyltransferase (EC 2.4.2.10), encoded by pyrE [NRG857_18105]. Rhea 10381, 10383; KEGG R01870; MetaNetX MNXR102231.
- L-Glutamine + H2O + 5-Phospho-alpha-D-ribose 1-diphosphate => L-Glutamate + Diphosphate + 5-Phospho-beta-D-ribosylamine in the cytosol. Glutamine phosphoribosyldiphosphate amidotransferase (EC 2.4.2.14), encoded by NRG857_11710. Rhea 14905, 14908; KEGG R01072; MetaNetX MNXR100287.
- ATP + Glycine + 5-Phospho-beta-D-ribosylamine <=> ADP + N1-(5-Phospho-D-ribosyl)glycinamide + H+ + Phosphate in the cytosol. Phosphoribosylglycinamide synthase (EC 6.3.4.13), encoded by NRG857_19985. KEGG R04144; MetaNetX MNXR103139.
- 10-Formyltetrahydrofolate + N1-(5-Phospho-D-ribosyl)glycinamide <=> N2-Formyl-N1-(5-phospho-D-ribosyl)glycinamide + H+ + 5,6,7,8-Tetrahydrofolate in the cytosol. Phosphoribosylglycinamide formyltransferase (EC 2.1.2.2), encoded by purN [NRG857_12420]. Rhea 15053, 15054; KEGG R04325; MetaNetX MNXR99623.
- ATP + N2-Formyl-N1-(5-phospho-D-ribosyl)glycinamide + L-Glutamine + H2O => ADP + 2-(Formamido)-N1-(5-phospho-D-ribosyl)acetamidine + L-Glutamate + H+ + Phosphate in the cytosol. Phosphoribosylformylglycinamidine synthase (EC 6.3.5.3), encoded by NRG857_12695. Rhea 17132, 17129; MetaNetX MNXR138721.
- ATP + 2-(Formamido)-N1-(5-phospho-D-ribosyl)acetamidine => ADP + 5-amino-1-(5-phospho-D-ribosyl)imidazole + 2 H+ + Phosphate in the cytosol. Phosphoribosylaminoimidazole synthase (EC 6.3.3.1), encoded by NRG857_12415. Rhea 23033, 23032; MetaNetX MNXR138720.
- 5-amino-1-(5-phospho-D-ribosyl)imidazole + ATP + Bicarbonate => 5-phosphoribosyl-5-carboxyaminoimidazole + ADP + H+ + Phosphate in the cytosol. Phosphoribosylaminoimidazole carboxylase (EC 6.3.4.18), encoded by NRG857_02470. Rhea 19318, 19320; MetaNetX MNXR95644.
- 10-Formyltetrahydrofolate + 5-Amino-1-(5-Phospho-D-ribosyl)imidazole-4-carboxamide <=> 5-Formamido-1-(5-phospho-D-ribosyl)imidazole-4-carboxamide + 5,6,7,8-Tetrahydrofolate in the cytosol. Phosphoribosylaminoimidazolecarboxamide formyltransferase (EC 2.1.2.3), encoded by purH [NRG857_19990]. Rhea 22192, 22193; KEGG R04560; MetaNetX MNXR95639.
- H2O + IMP <=> 5-Formamido-1-(5-phospho-D-ribosyl)imidazole-4-carboxamide in the cytosol. IMP cyclohydrolase (EC 2.1.2.3, 3.5.4.10), encoded by purH [NRG857_19990]. Rhea 18446, 18445; KEGG R01127; MetaNetX MNXR100783.
- ATP + Formate + N1-(5-Phospho-D-ribosyl)glycinamide => ADP + N2-Formyl-N1-(5-phospho-D-ribosyl)glycinamide + H+ + Phosphate in the cytosol. GAR transformylase-T (EC 2.1.2.-), encoded by purT [NRG857_09265]. Rhea 24830, 24832; KEGG R06974; MetaNetX MNXR100042.
- (S)-Dihydroorotate + Menaquinone 8 => Menaquinol 8 + Orotate in the cytosol. Dihydroorotic acid (menaquinone-8), encoded by NRG857_04290. Rhea 29200, 29201; MetaNetX MNXR97421.
- H+ + Orotidine 5'-phosphate => CO2 + UMP in the cytosol. Orotidine-5'-phosphate decarboxylase (EC 4.1.1.23), encoded by NRG857_06585. Rhea 11597, 11599; KEGG R00965; MetaNetX MNXR102190.
- 5-amino-1-(5-phospho-D-ribosyl)imidazole-4-carboxylate + L-Aspartate + ATP => (S)-2-[5-Amino-1-(5-phospho-D-ribosyl)imidazole-4-carboxamido]succinate + ADP + H+ + Phosphate in the cytosol. Phosphoribosylaminoimidazolesuccinocarboxamide synthase (EC 6.3.2.6), encoded by NRG857_12360. Rhea 22631, 22628; KEGG R04591; MetaNetX MNXR108987.
- (S)-2-[5-Amino-1-(5-phospho-D-ribosyl)imidazole-4-carboxamido]succinate <=> 5-Amino-1-(5-Phospho-D-ribosyl)imidazole-4-carboxamide + Fumarate in the cytosol. Adenylosuccinate lyase (EC 4.3.2.2), encoded by NRG857_05460. Rhea 23920, 23923; KEGG R04559; MetaNetX MNXR108966.
- N6-(1,2-Dicarboxyethyl)-AMP <=> AMP + Fumarate in the cytosol. Adenylsuccinate lyase (EC 4.3.2.2), encoded by NRG857_05460. Rhea 16854, 16853; KEGG R01083; MetaNetX MNXR95493.
- (S)-Dihydroorotate + Fumarate => Orotate + Succinate in the cytosol. Fumarate dependent DHORD (EC 1.3.98.1), no gene assigned. Rhea 30059, 30060; KEGG R01867; MetaNetX MNXR97425.
- 5-amino-1-(5-phospho-D-ribosyl)imidazole-4-carboxylate + L-Aspartate + ATP <=> (S)-2-[5-Amino-1-(5-phospho-D-ribosyl)imidazole-4-carboxamido]succinate + ADP + H+ + Phosphate in the cytosol. Phosphoribosylaminoimidazolesuccinocarboxamide synthase (EC 6.3.2.6), encoded by NRG857_12360. Rhea 22631, 22628; KEGG R04591; MetaNetX MNXR108987.
- L-Aspartate + GTP + IMP => N6-(1,2-Dicarboxyethyl)-AMP + GDP + 2 H+ + Phosphate in the cytosol. Adenylosuccinate synthase (EC 6.3.4.4), encoded by NRG857_21230. Rhea 15755, 15756; KEGG R01135; MetaNetX MNXR95495.
- GMP + 2 H+ + NADPH => IMP + NADP+ + Ammonium in the cytosol. GMP reductase (EC 1.7.1.7), encoded by NRG857_00525. Rhea 17186, 17188; KEGG R01134; MetaNetX MNXR100382.
- H2O + IMP + NAD+ => H+ + NADH + Xanthosine 5'-phosphate in the cytosol. IMP dehydrogenase (EC 1.1.1.205), encoded by NRG857_12465. Rhea 11711, 11710; KEGG R01130; MetaNetX MNXR100830.
- ATP + L-Glutamine + H2O + Xanthosine 5'-phosphate => AMP + L-Glutamate + GMP + 2 H+ + Diphosphate in the cytosol. GMP synthase (EC 6.3.5.2), encoded by guaA [NRG857_12460]. Rhea 11680, 11682; KEGG R01231; MetaNetX MNXR100384.

Genes: NRG857_05460, NRG857_21230, purH, NRG857_02470, NRG857_02475, NRG857_21590, pyrB, pyrG, NRG857_04290, NRG857_05120, purN, purT, NRG857_11710, NRG857_00525, guaA, NRG857_12465, NRG857_06585, pyrE, NRG857_19985, NRG857_12415, NRG857_12360, NRG857_12695